cyclopiazonic acid synthetase, hybrid polyketide synthase / nonribosomal peptide synthetase
KEGG ortholog K15391
Symbol: CPAA

Functional classification:
  KEGG Orthology (KO) > Brite Hierarchies > Protein families: metabolism > Polyketide biosynthesis proteins
  Polyketide biosynthesis proteins > Polyketide synthase (PKS) > PKS-NRPS hybrid > Fungal type (iterative)

References:
  Kato N et al. Genetic safeguard against mycotoxin cyclopiazonic acid production in Aspergillus oryzae. Chembiochem 12:1376-82 (2011) PMID:21608094
